Organism: Arabidopsis thaliana
Source: PlantRegMap (part 1 of 2)

Targets (1095):
- LHY (AT1G01060), Homeodomain-like superfamily protein: ChIP-seq (seedling)
- CNX3 (AT1G01290), cofactor of nitrate reductase and xanthine dehydrogenase 3: ChIP-seq (seedling)
- CNGC10 (AT1G01340), cyclic nucleotide gated channel 10: ChIP-seq (seedling)
- AT1G01725, adenylosuccinate synthetase: ChIP-seq (seedling)
- AT1G01730, uncharacterized protein: ChIP-seq (seedling)
- AT1G02060, Tetratricopeptide repeat (TPR)-like superfamily protein: ChIP-seq (seedling)
- FUS5 (AT1G02090), Proteasome component (PCI) domain protein: ChIP-seq (seedling)
- IMPA-6 (AT1G02690), importin alpha isoform 6: ChIP-seq (seedling)
- AT1G03022: ChIP-seq (seedling)
- AT1G03030, P-loop containing nucleoside triphosphate hydrolases superfamily protein: ChIP-seq (seedling)
- RAB28 (AT1G03120), responsive to abscisic acid 28: ChIP-seq (seedling)
- PSAD-2 (AT1G03130), photosystem I subunit D-2: ChIP-seq (seedling)
- AT1G03210, Phenazine biosynthesis PhzC/PhzF protein: ChIP-seq (seedling)
- AT1G03290, ELKS/Rab6-interacting/CAST family protein: ChIP-seq (seedling)
- AT1G03340, uncharacterized protein: ChIP-seq (seedling)
- AT1G03400, 2-oxoglutarate (2OG) and Fe(II)-dependent oxygenase superfamily protein: ChIP-seq (seedling)
- AT1G03560, Pentatricopeptide repeat (PPR-like) superfamily protein: ChIP-seq (seedling)
- POR C (AT1G03630), protochlorophyllide oxidoreductase C: ChIP-seq (seedling)
- AT1G03940, HXXXD-type acyl-transferase family protein: ChIP-seq (seedling)
- PSAT1 (AT1G04010), phospholipid sterol acyl transferase 1: ChIP-seq (seedling)
- BARD1 (AT1G04020), breast cancer associated RING 1: ChIP-seq (seedling)
- AT1G04340, HR-like lesion-inducing protein-like protein: ChIP-seq (seedling)
- AT1G04350, 2-oxoglutarate (2OG) and Fe(II)-dependent oxygenase superfamily protein: ChIP-seq (seedling)
- AT1G04590, PPR containing-like protein: ChIP-seq (seedling)
- AT1G04778, uncharacterized protein: ChIP-seq (seedling)
- AT1G04985, triacylglycerol lipase-like protein: ChIP-seq (seedling)
- AT1G05070, transmembrane protein, putative (DUF1068): ChIP-seq (seedling)
- AT1G05080, F-box/RNI-like/FBD-like domains-containing protein: ChIP-seq (seedling)
- AT1G05400, uncharacterized protein: ChIP-seq (seedling)
- UGT75B2 (AT1G05530), UDP-glucosyl transferase 75B2: ChIP-seq (seedling)
- ATX2 (AT1G05830), trithorax-like protein 2: ChIP-seq (seedling)
- AT1G05860, INO80 complex subunit D-like protein: ChIP-seq (seedling)
- AT1G05910, cell division cycle protein 48-related / CDC48-like protein: ChIP-seq (seedling)
- AT1G05970, RNA-binding (RRM/RBD/RNP motifs) family protein: ChIP-seq (seedling)
- RHON1 (AT1G06190), Rho termination factor: ChIP-seq (seedling)
- AT1G06320, uncharacterized protein: ChIP-seq (seedling)
- AT1G06510, forkhead-associated domain protein: ChIP-seq (seedling)
- PSBP-1 (AT1G06680), photosystem II subunit P-1: ChIP-seq (seedling)
- AT1G06980, 6,7-dimethyl-8-ribityllumazine synthase: ChIP-seq (seedling)
- AT1G07119, ncRNA: ChIP-seq (seedling)
- AT1G07160, Protein phosphatase 2C family protein: ChIP-seq (seedling)
- AT1G07500, uncharacterized protein: ChIP-seq (seedling)
- AT1G07840, Sas10/Utp3/C1D family: ChIP-seq (seedling)
- OTP82 (AT1G08070), Tetratricopeptide repeat (TPR)-like superfamily protein: ChIP-seq (seedling)
- U1.5 (AT1G08115), ncRNA: ChIP-seq (seedling)
- AT1G08120, TP53-regulating kinase-like protein: ChIP-seq (seedling)
- AT1G08220, ATPase complex subunit: ChIP-seq (seedling)
- SSL3 (AT1G08470), strictosidine synthase-like 3: ChIP-seq (seedling)
- VAP27-2 (AT1G08820), vamp/synaptobrevin-associated protein 27-2: ChIP-seq (seedling)
- CRB (AT1G09340), chloroplast RNA binding protein: ChIP-seq (seedling)
- AT1G09590, Translation protein SH3-like family protein: ChIP-seq (seedling)
- AT1G09690, Translation protein SH3-like family protein: ChIP-seq (seedling)
- AT1G09710, Homeodomain-like superfamily protein: ChIP-seq (seedling)
- AT1G10417, RUN/FYVE domain protein: ChIP-seq (seedling)
- emb2004 (AT1G10510), RNI-like superfamily protein: ChIP-seq (seedling)
- AT1G10890, arginine/glutamate-rich 1 protein: ChIP-seq (seedling)
- AT1G11660, heat shock protein 70 (Hsp 70) family protein: ChIP-seq (seedling)
- AT1G11785, uncharacterized protein: ChIP-seq (seedling)
- ADT1 (AT1G11790), arogenate dehydratase 1: ChIP-seq (seedling)
- HPR3 (AT1G12550), D-isomer specific 2-hydroxyacid dehydrogenase family protein: ChIP-seq (seedling)
- AT1G12800, Nucleic acid-binding, OB-fold-like protein: ChIP-seq (seedling)
- ST4C (AT1G13430), sulfotransferase 4C: ChIP-seq (seedling)
- AT1G13520, hypothetical protein (DUF1262): ChIP-seq (seedling)
- AT1G13640, Phosphatidylinositol 3- and 4-kinase family protein: ChIP-seq (seedling)
- AT1G14230, GDA1/CD39 nucleoside phosphatase family protein: ChIP-seq (seedling)
- AT1G14450, NADH dehydrogenase (ubiquinone)s: ChIP-seq (seedling)
- AT1G14570, UBX domain-containing protein: ChIP-seq (seedling)
- DL1C (AT1G14830), DYNAMIN-like 1C: ChIP-seq (seedling)
- MAP70-4 (AT1G14840), microtubule-associated proteins 70-4: ChIP-seq (seedling)
- AT1G15230, uncharacterized protein: ChIP-seq (seedling)
- AT1G15250, Zinc-binding ribosomal protein family protein: ChIP-seq (seedling)
- AT1G15260, LOW protein: ATP-dependent RNA helicase-like protein: ChIP-seq (seedling)
- AT1G15370, SNARE-like superfamily protein: ChIP-seq (seedling)
- AT1G15530, Concanavalin A-like lectin protein kinase family protein: ChIP-seq (seedling)
- AT1G15885, uncharacterized protein: ChIP-seq (seedling)
- AT1G15930, Ribosomal protein L7Ae/L30e/S12e/Gadd45 family protein: ChIP-seq (seedling)
- AT1G15940, Tudor/PWWP/MBT superfamily protein: ChIP-seq (seedling)
- TLP8 (AT1G16070), tubby like protein 8: ChIP-seq (seedling)
- AT1G16080, nuclear protein: ChIP-seq (seedling)
- RH36 (AT1G16280), RNA helicase 36: ChIP-seq (seedling)
- GAPCP-2 (AT1G16300), glyceraldehyde-3-phosphate dehydrogenase of plastid 2: ChIP-seq (seedling)
- AT1G16820, vacuolar ATP synthase catalytic subunit-related / V-ATPase-related / vacuolar proton pump-like protein: ChIP-seq (seedling)
- AT1G16825, Reticulon family protein: ChIP-seq (seedling)
- GSTU24 (AT1G17170), glutathione S-transferase TAU 24: ChIP-seq (seedling)
- AT1G17345, SAUR-like auxin-responsive protein family: ChIP-seq (seedling)
- LOX3 (AT1G17420), lipoxygenase 3: ChIP-seq (seedling)
- TIM23-1 (AT1G17530), translocase of inner mitochondrial membrane 23: ChIP-seq (seedling)
- AT1G17850, Rhodanese/Cell cycle control phosphatase superfamily protein: ChIP-seq (seedling)
- AT1G17860, Kunitz family trypsin and protease inhibitor protein: ChIP-seq (seedling)
- EGY3 (AT1G17870), ethylene-dependent gravitropism-deficient and yellow-green-like 3: ChIP-seq (seedling)
- AT1G18415, ncRNA: ChIP-seq (seedling)
- AT1G18440, Peptidyl-tRNA hydrolase family protein: ChIP-seq (seedling)
- AGL65 (AT1G18750), AGAMOUS-like 65: ChIP-seq (seedling)
- AT1G20270, 2-oxoglutarate (2OG) and Fe(II)-dependent oxygenase superfamily protein: ChIP-seq (seedling)
- AT1G20320, Haloacid dehalogenase-like hydrolase (HAD) superfamily protein: ChIP-seq (seedling)
- AT1G20490, AMP-dependent synthetase and ligase family protein: ChIP-seq (seedling)
- OPCL1 (AT1G20510), OPC-8:0 CoA ligase1: ChIP-seq (seedling)
- AT1G20515, ncRNA: ChIP-seq (seedling)
- AT1G20816, outer envelope pore-like protein: ChIP-seq (seedling)
- AT1G20823, RING/U-box superfamily protein: ChIP-seq (seedling)
- AT1G21280, Copia-like polyprotein/retrotransposon: ChIP-seq (seedling)
- EMB1968 (AT1G21690), ATPase family associated with various cellular activities (AAA): ChIP-seq (seedling)
- SWI3C (AT1G21700), SWITCH/sucrose nonfermenting 3C: ChIP-seq (seedling)
- AT1G22030, BPS1-like protein: ChIP-seq (seedling)
- AT1G23100, GroES-like family protein: ChIP-seq (seedling)
- AT1G23201, GCK domain protein: ChIP-seq (seedling)
- GH9B6 (AT1G23210), glycosyl hydrolase 9B6: ChIP-seq (seedling)
- AT1G24050, RNA-processing, Lsm domain-containing protein: ChIP-seq (seedling)
- NFD2 (AT1G24450), Ribonuclease III family protein: ChIP-seq (seedling)
- AT1G24530, Transducin/WD40 repeat-like superfamily protein: ChIP-seq (seedling)
- AT1G25375, Metallo-hydrolase/oxidoreductase superfamily protein: ChIP-seq (seedling)
- KCS5 (AT1G25450), 3-ketoacyl-CoA synthase 5: ChIP-seq (seedling)
- AT1G25460, NAD(P)-binding Rossmann-fold superfamily protein: ChIP-seq (seedling)
- AT1G26170, ARM repeat superfamily protein: ChIP-seq (seedling)
- AT1G26330, DNA binding protein: ChIP-seq (seedling)
- AT1G26420, FAD-binding Berberine family protein: ChIP-seq (seedling)
- AT1G26470, chromatin modification-like protein: ChIP-seq (seedling)
- AT1G26540, Agenet domain-containing protein: ChIP-seq (seedling)
- AT1G26620, T-box transcription factor, putative (DUF863): ChIP-seq (seedling)
- AT1G27385, phosphoribosylformylglycinamidine synthase: ChIP-seq (seedling)
- AT1G27480, alpha/beta-Hydrolases superfamily protein: ChIP-seq (seedling)
- LTPG1 (AT1G27950), glycosylphosphatidylinositol-anchored lipid protein transfer 1: ChIP-seq (seedling)
- AT1G28060, Pre-mRNA-splicing factor 3: ChIP-seq (seedling)
- AT1G28160, Integrase-type DNA-binding superfamily protein: ChIP-seq (seedling)
- NSL1 (AT1G28380), MAC/Perforin domain-containing protein: ChIP-seq (seedling)
- GRX480 (AT1G28480), Thioredoxin superfamily protein: ChIP-seq (seedling)
- AT1G28760, guanosine-3',5'-bis (diphosphate) 3'-pyrophosphohydrolase, putative (DUF2215): ChIP-seq (seedling)
- AT1G29030, Apoptosis inhibitory protein 5 (API5): ChIP-seq (seedling)
- AT1G29179, cysteine/histidine-rich C1 domain protein: ChIP-seq (seedling)
- AT1G29250, Alba DNA/RNA-binding protein: ChIP-seq (seedling)
- CAB1 (AT1G29930), chlorophyll A/B binding protein 1: ChIP-seq (seedling)
- RPL18AA (AT1G29970), 60S ribosomal protein L18A-1: ChIP-seq (seedling)
- AT1G30680, toprim domain-containing protein: ChIP-seq (seedling)
- AT1G30780, F-box associated ubiquitination effector family protein: ChIP-seq (seedling)
- AT1G31440, SH3 domain-containing protein: ChIP-seq (seedling)
- AT1G31750, proline-rich family protein: ChIP-seq (seedling)
- NHL8 (AT1G32340), NDR1/HIN1-like 8: ChIP-seq (seedling)
- TOM2B (AT1G32370), tobamovirus multiplication 2B: ChIP-seq (seedling)
- AT1G32780, GroES-like zinc-binding dehydrogenase family protein: ChIP-seq (seedling)
- AT1G33265, Transmembrane proteins 14C: ChIP-seq (seedling)
- AT1G33500, tropomyosin: ChIP-seq (seedling)
- STT3B (AT1G34130), staurosporin and temperature sensitive 3-like b: ChIP-seq (seedling)
- AT1G34640, peptidase: ChIP-seq (seedling)
- AT1G35180, TRAM, LAG1 and CLN8 (TLC) lipid-sensing domain containing protein: ChIP-seq (seedling)
- AT1G35350, EXS (ERD1/XPR1/SYG1) family protein: ChIP-seq (seedling)
- CINV1 (AT1G35580), cytosolic invertase 1: ChIP-seq (seedling)
- PMI1 (AT1G42550), plastid movement impaired1: ChIP-seq (seedling)
- AT1G44030, Cysteine/Histidine-rich C1 domain family protein: ChIP-seq (seedling)
- GA20OX5 (AT1G44090), gibberellin 20-oxidase 5: ChIP-seq (seedling)
- AT1G44094: ChIP-seq (seedling)
- ILL6 (AT1G44350), IAA-amino acid hydrolase ILR1-like 6: ChIP-seq (seedling)
- AT1G45015, MD-2-related lipid recognition domain-containing protein: ChIP-seq (seedling)
- 5PTASE11 (AT1G47510), inositol polyphosphate 5-phosphatase 11: ChIP-seq (seedling)
- SEC3A (AT1G47550), exocyst complex component sec3A: ChIP-seq (seedling)
- CHR18 (AT1G48310), chromatin remodeling factor18: ChIP-seq (seedling)
- AT1G48315, ncRNA: ChIP-seq (seedling)
- AT1G48430, Dihydroxyacetone kinase: ChIP-seq (seedling)
- GATB (AT1G48520), GLU-ADT subunit B: ChIP-seq (seedling)
- AT1G49010, Duplicated homeodomain-like superfamily protein: ChIP-seq (seedling)
- AT1G49220, RING/U-box superfamily protein: ChIP-seq (seedling)
- AT1G49850, RING/U-box superfamily protein: ChIP-seq (seedling)
- AT1G49975, photosystem I reaction center subunit N: ChIP-seq (seedling)
- AT1G49980, DNA/RNA polymerases superfamily protein: ChIP-seq (seedling)
- AT1G50000, methyltransferase: ChIP-seq (seedling)
- AT1G50120, immunoglobulin: ChIP-seq (seedling)
- AT1G50750, aminotransferase-like, mobile domain protein: ChIP-seq (seedling)
- AT1G51380, DEA(D/H)-box RNA helicase family protein: ChIP-seq (seedling)
- AT1G51530, RNA-binding (RRM/RBD/RNP motifs) family protein: ChIP-seq (seedling)
- AT1G52360, Coatomer, beta' subunit: ChIP-seq (seedling)
- AT1G52590, Putative thiol-disulfide oxidoreductase DCC: ChIP-seq (seedling)
- AT1G52600, Peptidase S24/S26A/S26B/S26C family protein: ChIP-seq (seedling)
- AT1G52820, 2-oxoglutarate (2OG) and Fe(II)-dependent oxygenase superfamily protein: ChIP-seq (seedling)
- GRI (AT1G53130), Stigma-specific Stig1 family protein: ChIP-seq (seedling)
- AT1G53163, membrane-associated kinase regulator: ChIP-seq (seedling)
- DJ1B (AT1G53280), Class I glutamine amidotransferase-like superfamily protein: ChIP-seq (seedling)
- AT1G53450, epstein-barr nuclear antigen: ChIP-seq (seedling)
- AT1G54220, Dihydrolipoamide acetyltransferase, long form protein: ChIP-seq (seedling)
- AT1G54230, Winged helix-turn-helix transcription repressor DNA-binding protein: ChIP-seq (seedling)
- AT1G54355, ncRNA: ChIP-seq (seedling)
- TAF6B (AT1G54360), TBP-ASSOCIATED FACTOR 6B: ChIP-seq (seedling)
- PES1 (AT1G54570), Esterase/lipase/thioesterase family protein: ChIP-seq (seedling)
- AT1G55140, Ribonuclease III family protein: ChIP-seq (seedling)
- AT1G55380, Cysteine/Histidine-rich C1 domain family protein: ChIP-seq (seedling)
- CPN60B (AT1G55490), chaperonin 60 beta: ChIP-seq (seedling)
- ZIP11 (AT1G55910), zinc transporter 11 precursor: ChIP-seq (seedling)
- EMB1303 (AT1G56200), embryo defective 1303: ChIP-seq (seedling)
- AT1G56345, Pseudouridine synthase family protein: ChIP-seq (seedling)
- AT1G56420, antigenic heat-stable protein: ChIP-seq (seedling)
- AT1G56540, Disease resistance protein (TIR-NBS-LRR class) family: ChIP-seq (seedling)
- AT1G58590, ncRNA: ChIP-seq (seedling)
- AT1G60630, Leucine-rich repeat protein kinase family protein: ChIP-seq (seedling)
- AT1G60690, NAD(P)-linked oxidoreductase superfamily protein: ChIP-seq (seedling)
- RECQ4B (AT1G60930), RECQ helicase L4B: ChIP-seq (seedling)
- SCRL4 (AT1G60986), SCR-like 4: ChIP-seq (seedling)
- CPSF73-I (AT1G61010), cleavage and polyadenylation specificity factor 73-I: ChIP-seq (seedling)
- AT1G61370, S-locus lectin protein kinase family protein: ChIP-seq (seedling)
- AT1G61480, S-locus lectin protein kinase family protein: ChIP-seq (seedling)
- AT1G61750, Receptor-like protein kinase-related family protein: ChIP-seq (seedling)
- AT1G62030, Cysteine/Histidine-rich C1 domain family protein: ChIP-seq (seedling)
- AT1G62150, Mitochondrial transcription termination factor family protein: ChIP-seq (seedling)
- AT1G63390, flavin containing monooxygenase FMO GS-OX-like protein: ChIP-seq (seedling)
- AT1G63400, Pentatricopeptide repeat (PPR) superfamily protein: ChIP-seq (seedling)
- AT1G63740, Disease resistance protein (TIR-NBS-LRR class) family: ChIP-seq (seedling)
- IMP4 (AT1G63780), Ribosomal RNA processing Brix domain protein: ChIP-seq (seedling)
- TOM7-2 (AT1G64220), translocase of outer membrane 7 kDa subunit 2: ChIP-seq (seedling)
- RHD1 (AT1G64440), NAD(P)-binding Rossmann-fold superfamily protein: ChIP-seq (seedling)
- AT1G65020, plasma protein: ChIP-seq (seedling)
- XTH17 (AT1G65310), xyloglucan endotransglucosylase/hydrolase 17: ChIP-seq (seedling)
- GTB1 (AT1G65440), global transcription factor group B1: ChIP-seq (seedling)
- FAS1 (AT1G65470), chromatin assembly factor-1 (FASCIATA1) (FAS1): ChIP-seq (seedling)
- AT1G65510, uncharacterized protein: ChIP-seq (seedling)
- AT1G66440, Cysteine/Histidine-rich C1 domain family protein: ChIP-seq (seedling)
- WRKY67 (AT1G66550), WRKY DNA-binding protein 67: ChIP-seq (seedling)
- AT1G67105, ncRNA: ChIP-seq (seedling)
- AT1G67460, Minichromosome maintenance (MCM2/3/5) family protein: ChIP-seq (seedling)
- AT1G67470, Protein kinase superfamily protein: ChIP-seq (seedling)
- LOX6 (AT1G67560), PLAT/LH2 domain-containing lipoxygenase family protein: ChIP-seq (seedling)
- AT1G68260, Thioesterase superfamily protein: ChIP-seq (seedling)
- AT1G68340, hypothetical protein (DUF1639): ChIP-seq (seedling)
- AT1G69290, Pentatricopeptide repeat (PPR) superfamily protein: ChIP-seq (seedling)
- CUL3B (AT1G69670), cullin 3B: ChIP-seq (seedling)
- AT1G70350, uncharacterized protein: ChIP-seq (seedling)
- AOAT2 (AT1G70580), alanine-2-oxoglutarate aminotransferase 2: ChIP-seq (seedling)
- AT1G70600, Ribosomal protein L18e/L15 superfamily protein: ChIP-seq (seedling)
- ABCB26 (AT1G70610), transporter associated with antigen processing protein 1: ChIP-seq (seedling)
- AT1G70950, TPX2 (targeting protein for Xklp2) protein family: ChIP-seq (seedling)
- RSW10 (AT1G71100), Ribose 5-phosphate isomerase, type A protein: ChIP-seq (seedling)
- AT1G71180, 6-phosphogluconate dehydrogenase family protein: ChIP-seq (seedling)
- ATWHY2 (AT1G71260), WHIRLY 2: ChIP-seq (seedling)
- AT1G71530, Protein kinase superfamily protein: ChIP-seq (seedling)
- PDE338 (AT1G71720), Nucleic acid-binding proteins superfamily: ChIP-seq (seedling)
- AT1G72100, late embryogenesis abundant domain-containing protein / LEA domain-containing protein: ChIP-seq (seedling)
- AT1G72500, inter alpha-trypsin inhibitor, heavy chain-like protein: ChIP-seq (seedling)
- iqd8 (AT1G72670), IQ-domain 8: ChIP-seq (seedling)
- AT1G73050, Glucose-methanol-choline (GMC) oxidoreductase family protein: ChIP-seq (seedling)
- LPA3 (AT1G73060), Low PSII Accumulation 3: ChIP-seq (seedling)
- AT1G73570, HCP-like superfamily protein: ChIP-seq (seedling)
- AT1G73710, Pentatricopeptide repeat (PPR) superfamily protein: ChIP-seq (seedling)
- SARD1 (AT1G73805), Calmodulin binding protein-like protein: ChIP-seq (seedling)
- AT1G74060, Ribosomal protein L6 family protein: ChIP-seq (seedling)
- PUR4 (AT1G74260), purine biosynthesis 4: ChIP-seq (seedling)
- AT1G75600, Histone superfamily protein: ChIP-seq (seedling)
- GH9B7 (AT1G75680), glycosyl hydrolase 9B7: ChIP-seq (seedling)
- AT1G75870, uncharacterized protein: ChIP-seq (seedling)
- AT1G76210, DUF241 domain protein, putative (DUF241): ChIP-seq (seedling)
- AT1G76220, hypothetical protein (DUF241): ChIP-seq (seedling)
- COG0212 (AT1G76730), NagB/RpiA/CoA transferase-like superfamily protein: ChIP-seq (seedling)
- AT1G77030, putative DEAD-box ATP-dependent RNA helicase 29: ChIP-seq (seedling)
- AT1G77480, Eukaryotic aspartyl protease family protein: ChIP-seq (seedling)
- AT1G77765, uncharacterized protein: ChIP-seq (seedling)
- AT1G78172, uncharacterized protein: ChIP-seq (seedling)
- AT1G78310, VQ motif-containing protein: ChIP-seq (seedling)
- At1g78690p (AT1G78690), Phospholipid/glycerol acyltransferase family protein: ChIP-seq (seedling)
- AT1G78910, Pseudouridine synthase family protein: ChIP-seq (seedling)
- VP2 (AT1G78920), vacuolar H+-pyrophosphatase 2: ChIP-seq (seedling)
- AT1G78930, Mitochondrial transcription termination factor family protein: ChIP-seq (seedling)
- AT1G78995, uncharacterized protein: ChIP-seq (seedling)
- FTSH12 (AT1G79560), FTSH protease 12: ChIP-seq (seedling)
- AT1G79600, Protein kinase superfamily protein: ChIP-seq (seedling)
- NHX6 (AT1G79610), Na+/H+ antiporter 6: ChIP-seq (seedling)
- PTAC17 (AT1G80480), plastid transcriptionally active 17: ChIP-seq (seedling)
- AT1G80550, Pentatricopeptide repeat (PPR) superfamily protein: ChIP-seq (seedling)
- WIN1 (AT1G80600), HOPW1-1-interacting 1: ChIP-seq (seedling)
- WRKY40 (AT1G80840), WRKY DNA-binding protein 40: ChIP-seq (seedling)
- PLMT (AT1G80860), phospholipid N-methyltransferase: ChIP-seq (seedling)
- BAT1 (AT2G01170), HXXXD-type acyl-transferase family protein: ChIP-seq (seedling)
- QSOX2 (AT2G01270), quiescin-sulfhydryl oxidase 2: ChIP-seq (seedling)
- RPI2 (AT2G01290), ribose-5-phosphate isomerase 2: ChIP-seq (seedling)
- AT2G01410, NHL domain-containing protein: ChIP-seq (seedling)
- MLP329 (AT2G01530), MLP-like protein 329: ChIP-seq (seedling)
- AT2G01560, Plant protein 1589 of unknown function: ChIP-seq (seedling)
- PUX2 (AT2G01650), plant UBX domain-containing protein 2: ChIP-seq (seedling)
- AT2G02160, CCCH-type zinc finger family protein: ChIP-seq (seedling)
- PP2-B5 (AT2G02300), phloem protein 2-B5: ChIP-seq (seedling)
- PP2-B10 (AT2G02360), phloem protein 2-B10: ChIP-seq (seedling)
- AT2G02370, SNARE associated Golgi protein family: ChIP-seq (seedling)
- AT2G02680, Cysteine/Histidine-rich C1 domain family protein: ChIP-seq (seedling)
- AT2G02750, Pentatricopeptide repeat (PPR) superfamily protein: ChIP-seq (seedling)
- ARPN (AT2G02850), plantacyanin: ChIP-seq (seedling)
- AT2G03550, alpha/beta-Hydrolases superfamily protein: ChIP-seq (seedling)
- AT2G04500, Cysteine/Histidine-rich C1 domain family protein: ChIP-seq (seedling)
- LpxB (AT2G04560), transferases, transferring glycosyl groups: ChIP-seq (seedling)
- AT2G04570, GDSL-like Lipase/Acylhydrolase superfamily protein: ChIP-seq (seedling)
- EMB2761 (AT2G04842), threonyl-tRNA synthetase, putative / threonine-tRNA ligase: ChIP-seq (seedling)
- GRP3S (AT2G05380), glycine-rich protein 3 short isoform: ChIP-seq (seedling)
- AT2G05812, ncRNA: ChIP-seq (seedling)
- XTH4 (AT2G06850), xyloglucan endotransglucosylase/hydrolase 4: ChIP-seq (seedling)
- AT2G14660, thymocyte nuclear-like protein: ChIP-seq (seedling)
- AT2G15220, Plant basic secretory protein (BSP) family protein: ChIP-seq (seedling)
- LIP1 (AT2G15230), lipoic acid synthase 1: ChIP-seq (seedling)
- AT2G15630, Pentatricopeptide repeat (PPR) superfamily protein: ChIP-seq (seedling)
- SQN (AT2G15790), peptidyl-prolyl cis-trans isomerase / cyclophilin-40 (CYP40) / rotamase: ChIP-seq (seedling)
- ASE1 (AT2G16570), GLN phosphoribosyl pyrophosphate amidotransferase 1: ChIP-seq (seedling)
- AT2G17020, F-box/RNI-like superfamily protein: ChIP-seq (seedling)
- AT2G17140, Pentatricopeptide repeat (PPR) superfamily protein: ChIP-seq (seedling)
- AT2G17580, Polynucleotide adenylyltransferase family protein: ChIP-seq (seedling)
- EMB2296 (AT2G18020), Ribosomal protein L2 family: ChIP-seq (seedling)
- AT2G18900, Transducin/WD40 repeat-like superfamily protein: ChIP-seq (seedling)
- RECA2 (AT2G19490), recA DNA recombination family protein: ChIP-seq (seedling)
- AT2G19650, Cysteine/Histidine-rich C1 domain family protein: ChIP-seq (seedling)
- PRF5 (AT2G19770), profilin 5: ChIP-seq (seedling)
- AT2G19930, RNA-dependent RNA polymerase family protein: ChIP-seq (seedling)
- AT2G19940, Putative N-acetyl-gamma-glutamyl-phosphate reductase: ChIP-seq (seedling)
- AT2G20142, Toll-Interleukin-Resistance (TIR) domain family protein: ChIP-seq (seedling)
- ALE2 (AT2G20300), Protein kinase superfamily protein: ChIP-seq (seedling)
- AT2G20920, chaperone (DUF3353): ChIP-seq (seedling)
- TIM (AT2G21170), triosephosphate isomerase: ChIP-seq (seedling)
- AT2G21210, SAUR-like auxin-responsive protein family: ChIP-seq (seedling)
- SULA (AT2G21280), NAD(P)-binding Rossmann-fold superfamily protein: ChIP-seq (seedling)
- AT2G21500, RING/U-box superfamily protein: ChIP-seq (seedling)
- AT2G21640, marker for oxidative stress response protein: ChIP-seq (seedling)
- AT2G21840, Cysteine/Histidine-rich C1 domain family protein: ChIP-seq (seedling)
- AT2G21850, Cysteine/Histidine-rich C1 domain family protein: ChIP-seq (seedling)
- MIPS2 (AT2G22240), myo-inositol-1-phosphate synthase 2: ChIP-seq (seedling)
- AT2G22482, ncRNA: ChIP-seq (seedling)
- GH3.3 (AT2G23170), Auxin-responsive GH3 family protein: ChIP-seq (seedling)
- AT2G23300, Leucine-rich repeat protein kinase family protein: ChIP-seq (seedling)
- AT2G23370, cyclin delta-3: ChIP-seq (seedling)
- AT2G23820, Metal-dependent phosphohydrolase: ChIP-seq (seedling)
- VAMP712 (AT2G25340), vesicle-associated membrane protein 712: ChIP-seq (seedling)
- AT2G25740, ATP-dependent protease La (LON) domain protein: ChIP-seq (seedling)
- AT2G25950, PITH domain protein (DUF1000): ChIP-seq (seedling)
- SCAB1 (AT2G26770), plectin-like protein: ChIP-seq (seedling)
- emb1187 (AT2G26830), Protein kinase superfamily protein: ChIP-seq (seedling)
- CYP705A8 (AT2G27000), cytochrome P450, family 705, subfamily A, polypeptide 8: ChIP-seq (seedling)
- AT2G27060, Leucine-rich repeat protein kinase family protein: ChIP-seq (seedling)
- NF-YB11 (AT2G27470), nuclear factor Y, subunit B11: ChIP-seq (seedling)
- CKS2 (AT2G27970), CDK-subunit 2: ChIP-seq (seedling)
- FRU (AT2G28160), FER-like regulator of iron uptake: ChIP-seq (seedling)
- AT2G28480, RNA-binding CRS1 / YhbY (CRM) domain protein: ChIP-seq (seedling)
- ESB1 (AT2G28670), Disease resistance-responsive (dirigent-like protein) family protein: ChIP-seq (seedling)
- ALB3 (AT2G28800), 63 kDa inner membrane family protein: ChIP-seq (seedling)
- GSTU3 (AT2G29470), glutathione S-transferase tau 3: ChIP-seq (seedling)
- TIM10 (AT2G29530), Tim10/DDP family zinc finger protein: ChIP-seq (seedling)
- AT2G30150, UDP-Glycosyltransferase superfamily protein: ChIP-seq (seedling)
- U2B'' (AT2G30260), U2 small nuclear ribonucleoprotein B: ChIP-seq (seedling)
- AT2G30460, Nucleotide/sugar transporter family protein: ChIP-seq (seedling)
- C4H (AT2G30490), cinnamate-4-hydroxylase: ChIP-seq (seedling)
- AT2G30740, Protein kinase superfamily protein: ChIP-seq (seedling)
- SWAP70 (AT2G30880), Pleckstrin homology (PH) domain-containing protein: ChIP-seq (seedling)
- AT2G30930, uncharacterized protein: ChIP-seq (seedling)
- AT2G30945, ncRNA: ChIP-seq (seedling)
- TCP10 (AT2G31070), TCP domain protein 10: ChIP-seq (seedling)
- AT2G31480, uncharacterized protein: ChIP-seq (seedling)
- HSP70T-2 (AT2G32120), heat-shock protein 70T-2: ChIP-seq (seedling)
- AT2G32200, cysteine-rich/transmembrane domain A-like protein: ChIP-seq (seedling)
- ARASP (AT2G32480), chloroplastic membrane metallo proteases: ChIP-seq (seedling)
- EMB2795 (AT2G32590), condensin complex subunit: ChIP-seq (seedling)
- AT2G33350, CCT motif family protein: ChIP-seq (seedling)
- AT2G34355, Major facilitator superfamily protein: ChIP-seq (seedling)
- LHB1B2 (AT2G34420), photosystem II light harvesting complex protein B1B2: ChIP-seq (seedling)
- AT2G35040, AICARFT/IMPCHase bienzyme family protein: ChIP-seq (seedling)
- AT2G35050, kinase superfamily with octicosapeptide/Phox/Bem1p domain-containing protein: ChIP-seq (seedling)
- AT2G35640, Homeodomain-like superfamily protein: ChIP-seq (seedling)
- AT2G35738, ncRNA: ChIP-seq (seedling)
- AT2G36160, Ribosomal protein S11 family protein: ChIP-seq (seedling)
- AT2G36220, uncharacterized protein: ChIP-seq (seedling)
- AT2G36330, Uncharacterized protein family (UPF0497): ChIP-seq (seedling)
- AT2G36350, Protein kinase superfamily protein: ChIP-seq (seedling)
- AT2G36690, 2-oxoglutarate (2OG) and Fe(II)-dependent oxygenase superfamily protein: ChIP-seq (seedling)
- XTH32 (AT2G36870), xyloglucan endotransglucosylase/hydrolase 32: ChIP-seq (seedling)
- MAT3 (AT2G36880), methionine adenosyltransferase 3: ChIP-seq (seedling)
- AT2G36950, Heavy metal transport/detoxification superfamily protein: ChIP-seq (seedling)
- AT2G37050, Leucine-rich repeat protein kinase family protein: ChIP-seq (seedling)
- AT2G37190, Ribosomal protein L11 family protein: ChIP-seq (seedling)
- AT2G37600, Ribosomal protein L36e family protein: ChIP-seq (seedling)
- AT2G37690, phosphoribosylaminoimidazole carboxylase, putative / AIR carboxylase: ChIP-seq (seedling)
- AT2G37700, Fatty acid hydroxylase superfamily: ChIP-seq (seedling)
- ZFP10 (AT2G37740), zinc-finger protein 10: ChIP-seq (seedling)
- AT2G37950, RING/FYVE/PHD zinc finger superfamily protein: ChIP-seq (seedling)
- AT2G38790, uncharacterized protein: ChIP-seq (seedling)
- AT2G38800, Plant calmodulin-binding protein-like protein: ChIP-seq (seedling)
- AT2G38830, Ubiquitin-conjugating enzyme/RWD-like protein: ChIP-seq (seedling)
- ERO2 (AT2G38960), endoplasmic reticulum oxidoreductins 2: ChIP-seq (seedling)
- AT2G39280, Ypt/Rab-GAP domain of gyp1p superfamily protein: ChIP-seq (seedling)
- PGP1 (AT2G39290), phosphatidylglycerolphosphate synthase 1: ChIP-seq (seedling)
- AT2G39500, hexose transporter: ChIP-seq (seedling)
- DREB2C (AT2G40340), Integrase-type DNA-binding superfamily protein: ChIP-seq (seedling)
- HEME2 (AT2G40490), Uroporphyrinogen decarboxylase: ChIP-seq (seedling)
- AT2G40860, protein kinase family protein / protein phosphatase 2C (PP2C) family protein: ChIP-seq (seedling)
- AUG1 (AT2G41350), HAUS augmin-like complex subunit: ChIP-seq (seedling)
- HSFB3 (AT2G41690), heat shock transcription factor B3: ChIP-seq (seedling)
- AT2G42110, uncharacterized protein: ChIP-seq (seedling)
- BZIP34 (AT2G42380), Basic-leucine zipper (bZIP) transcription factor family protein: ChIP-seq (seedling)
- AT2G42490, Copper amine oxidase family protein: ChIP-seq (seedling)
- AT2G42510, survival motor neuron interacting protein: ChIP-seq (seedling)
- TTL3 (AT2G42580), tetratricopetide-repeat thioredoxin-like 3: ChIP-seq (seedling)
- AT2G42720, FBD, F-box, Skp2-like and Leucine Rich Repeat domains containing protein: ChIP-seq (seedling)
- AT2G42750, DNAJ heat shock N-terminal domain-containing protein: ChIP-seq (seedling)
- RLP29 (AT2G42800), receptor like protein 29: ChIP-seq (seedling)
- AT2G43030, Ribosomal protein L3 family protein: ChIP-seq (seedling)
- AT2G43180, Phosphoenolpyruvate carboxylase family protein: ChIP-seq (seedling)
- AT2G43220, Cysteine/Histidine-rich C1 domain family protein: ChIP-seq (seedling)
- AT2G43500, Plant regulator RWP-RK family protein: ChIP-seq (seedling)
- AT2G43560, FKBP-like peptidyl-prolyl cis-trans isomerase family protein: ChIP-seq (seedling)
- COS1 (AT2G44050), 6,7-dimethyl-8-ribityllumazine synthase / DMRL synthase / lumazine synthase / riboflavin synthase: ChIP-seq (seedling)
- MAP2A (AT2G44180), methionine aminopeptidase 2A: ChIP-seq (seedling)
- EDE1 (AT2G44190), ENDOSPERM DEFECTIVE protein (DUF566): ChIP-seq (seedling)
- AT2G44600, uncharacterized protein: ChIP-seq (seedling)
- AT2G44640, TRIGALACTOSYLDIACYLGLYCEROL-like protein: ChIP-seq (seedling)
- AT2G44940, Integrase-type DNA-binding superfamily protein: ChIP-seq (seedling)
- EMB2766 (AT2G45000), structural constituent of nuclear pore: ChIP-seq (seedling)
- AT2G45030, Translation elongation factor EFG/EF2 protein: ChIP-seq (seedling)
- AT2G45060, alanine-tRNA ligase: ChIP-seq (seedling)
- AT2G45590, Protein kinase superfamily protein: ChIP-seq (seedling)
- AT2G46230, PIN domain-like family protein: ChIP-seq (seedling)
- AT2G46290, Transducin/WD40 repeat-like superfamily protein: ChIP-seq (seedling)
- AT2G46300, Late embryogenesis abundant (LEA) hydroxyproline-rich glycoprotein family: ChIP-seq (seedling)
- CNGC12 (AT2G46450), cyclic nucleotide-gated channel 12: ChIP-seq (seedling)
- SDH4 (AT2G46505), succinate dehydrogenase subunit 4: ChIP-seq (seedling)
- AT2G47090, zinc ion binding/nucleic acid binding protein: ChIP-seq (seedling)
- UBQ6 (AT2G47110), ubiquitin 6: ChIP-seq (seedling)
- DUF6 (AT2G47230), agenet domain protein (DOMAIN OF UNKNOWN FUNCTION 724 6): ChIP-seq (seedling)
- AT2G47630, alpha/beta-Hydrolases superfamily protein: ChIP-seq (seedling)
- Tic20-II (AT2G47840), putative conserved protein ycf60: ChIP-seq (seedling)
- GPX4 (AT2G48150), glutathione peroxidase 4: ChIP-seq (seedling)
- AT3G01160, pre-rRNA-processing ESF1-like protein: ChIP-seq (seedling)
- AT3G01345, uncharacterized protein: ChIP-seq (seedling)
- AT3G01380, sulfatase and phosphatidylinositolglycan class N domain-containing protein: ChIP-seq (seedling)
- LSF1 (AT3G01510), uncharacterized protein: ChIP-seq (seedling)
- AT3G01570, Oleosin family protein: ChIP-seq (seedling)
- AT3G01820, P-loop containing nucleoside triphosphate hydrolases superfamily protein: ChIP-seq (seedling)
- AT3G02370, tRNA-splicing endonuclease subunit: ChIP-seq (seedling)
- AT3G02420, dihydroflavonol 4-reductase/flavanone protein: ChIP-seq (seedling)
- AT3G02760, Class II aaRS and biotin synthetases superfamily protein: ChIP-seq (seedling)
- VTC4 (AT3G02870), Inositol monophosphatase family protein: ChIP-seq (seedling)
- AT3G03060, P-loop containing nucleoside triphosphate hydrolases superfamily protein: ChIP-seq (seedling)
- AT3G03130, lisH domain-like protein: ChIP-seq (seedling)
- EXPA13 (AT3G03220), expansin A13: ChIP-seq (seedling)
- AT3G03230, alpha/beta-Hydrolases superfamily protein: ChIP-seq (seedling)
- AT3G03240, alpha/beta-Hydrolases superfamily protein: ChIP-seq (seedling)
- AT3G03456: ChIP-seq (seedling)
- EDA30 (AT3G03810), O-fucosyltransferase family protein: ChIP-seq (seedling)
- AT3G04230, Ribosomal protein S5 domain 2-like superfamily protein: ChIP-seq (seedling)
- PTAC3 (AT3G04260), plastid transcriptionally active 3: ChIP-seq (seedling)
- emb2171 (AT3G04400), Ribosomal protein L14p/L23e family protein: ChIP-seq (seedling)
- AT3G04490, exportin-4 protein: ChIP-seq (seedling)
- ACP1 (AT3G05020), acyl carrier protein 1: ChIP-seq (seedling)
- LRS1 (AT3G05090), Transducin/WD40 repeat-like superfamily protein: ChIP-seq (seedling)
- AT3G05130, paramyosin-like protein: ChIP-seq (seedling)
- AT3G05180, GDSL-like Lipase/Acylhydrolase superfamily protein: ChIP-seq (seedling)
- AT3G05510, Phospholipid/glycerol acyltransferase family protein: ChIP-seq (seedling)
- CPA (AT3G05520), Subunits of heterodimeric actin filament capping protein Capz superfamily: ChIP-seq (seedling)
- RECQI1 (AT3G05740), RECQ helicase l1: ChIP-seq (seedling)
- NP3 (AT3G06030), NPK1-related protein kinase 3: ChIP-seq (seedling)
- AT3G06280, F-box associated ubiquitination effector family protein: ChIP-seq (seedling)
- AT3G06530, ARM repeat superfamily protein: ChIP-seq (seedling)
- AT3G06880, Transducin/WD40 repeat-like superfamily protein: ChIP-seq (seedling)
- AT3G07000, Cysteine/Histidine-rich C1 domain family protein: ChIP-seq (seedling)
- emb1974 (AT3G07060), NHL domain-containing protein: ChIP-seq (seedling)
- AT3G07110, Ribosomal protein L13 family protein: ChIP-seq (seedling)
- AT3G07150, amino acid-ligase: ChIP-seq (seedling)
- AT3G07590, Small nuclear ribonucleoprotein family protein: ChIP-seq (seedling)
- OBE1 (AT3G07780), potyvirus VPg interacting protein (DUF1423): ChIP-seq (seedling)
- AT3G07850, Pectin lyase-like superfamily protein: ChIP-seq (seedling)
- AT3G07860, Ubiquitin-like superfamily protein: ChIP-seq (seedling)
- SCN1 (AT3G07880), Immunoglobulin E-set superfamily protein: ChIP-seq (seedling)
- AT3G07950, rhomboid protein-like protein: ChIP-seq (seedling)
- AT3G08505, zinc finger (CCCH-type/C3HC4-type RING finger) family protein: ChIP-seq (seedling)
- AT3G08600, transmembrane protein, putative (DUF1191): ChIP-seq (seedling)
- AT3G08610, NADH dehydrogenase ubiquinone 1 alpha subcomplex subunit: ChIP-seq (seedling)
- AT3G08740, elongation factor P (EF-P) family protein: ChIP-seq (seedling)
- AT3G08890, hypothetical protein (Protein of unknown function, DUF538): ChIP-seq (seedling)
- AT3G08930, LMBR1-like membrane protein: ChIP-seq (seedling)
- HCC1 (AT3G08950), electron transport SCO1/SenC family protein: ChIP-seq (seedling)
- AT3G09060, Pentatricopeptide repeat (PPR) superfamily protein: ChIP-seq (seedling)
- DEX1 (AT3G09090), defective in exine formation protein (DEX1): ChIP-seq (seedling)
- AT3G09430, peptide transporter family protein: ChIP-seq (seedling)
- AT3G09500, Ribosomal L29 family protein: ChIP-seq (seedling)
- EXO70H4 (AT3G09520), exocyst subunit exo70 family protein H4: ChIP-seq (seedling)
- MCM8 (AT3G09660), minichromosome maintenance 8: ChIP-seq (seedling)
- AT3G09730, POLAR LOCALIZATION DURING ASYMMETRIC DIVISION AND protein: ChIP-seq (seedling)
- DFC (AT3G10160), DHFS-FPGS homolog C: ChIP-seq (seedling)
- NUP1 (AT3G10650), nuclear pore complex protein: ChIP-seq (seedling)
- AT3G11325, Phospholipid/glycerol acyltransferase family protein: ChIP-seq (seedling)
- ANT1 (AT3G11900), aromatic and neutral transporter 1: ChIP-seq (seedling)
- emb2738 (AT3G12080), GTP-binding family protein: ChIP-seq (seedling)
- ACT11 (AT3G12110), actin-11: ChIP-seq (seedling)
- PRMT3 (AT3G12270), protein arginine methyltransferase 3: ChIP-seq (seedling)
- AT3G12290, Amino acid dehydrogenase family protein: ChIP-seq (seedling)
- AT3G12470, Polynucleotidyl transferase, ribonuclease H-like superfamily protein: ChIP-seq (seedling)
- AT3G12870, uncharacterized protein: ChIP-seq (seedling)
- AT3G12880, Plant invertase/pectin methylesterase inhibitor superfamily protein: ChIP-seq (seedling)
- AT3G12910, NAC (No Apical Meristem) domain transcriptional regulator superfamily protein: ChIP-seq (seedling)
- AT3G13230, RNA-binding KH domain-containing protein: ChIP-seq (seedling)
- AT3G13420, uncharacterized protein: ChIP-seq (seedling)
- AT3G13435, uncharacterized protein: ChIP-seq (seedling)
- AT3G13480, nuclear polyadenylated RNA-binding protein: ChIP-seq (seedling)
- FUS9 (AT3G13550), Ubiquitin-conjugating enzyme family protein: ChIP-seq (seedling)
- AT3G13610, 2-oxoglutarate (2OG) and Fe(II)-dependent oxygenase superfamily protein: ChIP-seq (seedling)
- PUT4 (AT3G13620), Amino acid permease family protein: ChIP-seq (seedling)
- AT3G13980, SKI/DACH domain protein: ChIP-seq (seedling)
- AT3G14380, Uncharacterized protein family (UPF0497): ChIP-seq (seedling)
- CYP72A8 (AT3G14620), cytochrome P450, family 72, subfamily A, polypeptide 8: ChIP-seq (seedling)
- CYP72A11 (AT3G14650), cytochrome P450, family 72, subfamily A, polypeptide 11: ChIP-seq (seedling)
- AT3G14750, structural maintenance of chromosomes domain protein: ChIP-seq (seedling)
- AT3G14860, NHL domain-containing protein: ChIP-seq (seedling)
- AT3G15010, RNA-binding (RRM/RBD/RNP motifs) family protein: ChIP-seq (seedling)
- SDE5 (AT3G15390), silencing defective 5: ChIP-seq (seedling)
- AT3G15460, Ribosomal RNA processing Brix domain protein: ChIP-seq (seedling)
- AT3G15530, S-adenosyl-L-methionine-dependent methyltransferases superfamily protein: ChIP-seq (seedling)
- IAA19 (AT3G15540), indole-3-acetic acid inducible 19: ChIP-seq (seedling)
- AT3G15610, Transducin/WD40 repeat-like superfamily protein: ChIP-seq (seedling)
- PIFI (AT3G15840), post-illumination chlorophyll fluorescence increase: ChIP-seq (seedling)
- FAD5 (AT3G15850), fatty acid desaturase 5: ChIP-seq (seedling)
- AT3G16060, ATP binding microtubule motor family protein: ChIP-seq (seedling)
- EMB2083 (AT3G16290), AAA-type ATPase family protein: ChIP-seq (seedling)
- AT3G16750, uncharacterized protein: ChIP-seq (seedling)
- AT3G16760, Tetratricopeptide repeat (TPR)-like superfamily protein: ChIP-seq (seedling)
- AT3G16990, heme oxygenase-like, multi-helical: ChIP-seq (seedling)
- AT3G17030, Nucleic acid-binding proteins superfamily: ChIP-seq (seedling)
- AT3G17350, wall-associated receptor kinase carboxy-terminal protein: ChIP-seq (seedling)
- ENA (AT3G17668), DnaJ/Hsp40 cysteine-rich domain superfamily protein: ChIP-seq (seedling)
- AT3G17680, Kinase interacting (KIP1-like) family protein: ChIP-seq (seedling)
- AT3G17740, uncharacterized protein: ChIP-seq (seedling)
- MKS1 (AT3G18690), MAP kinase substrate 1: ChIP-seq (seedling)
- IDL4 (AT3G18715), inflorescence deficient in abscission (IDA)-like 4: ChIP-seq (seedling)
- AT3G18860, transducin family protein / WD-40 repeat family protein: ChIP-seq (seedling)
- ETP1 (AT3G18980), EIN2 targeting protein1: ChIP-seq (seedling)
- AT3G19360, Zinc finger (CCCH-type) family protein: ChIP-seq (seedling)
- AT3G19540, glutamyl-tRNA (Gln) amidotransferase subunit A (DUF620): ChIP-seq (seedling)
- AT3G19740, P-loop containing nucleoside triphosphate hydrolases superfamily protein: ChIP-seq (seedling)
- VPS9A (AT3G19770), Vacuolar sorting protein 9 (VPS9) domain-containing protein: ChIP-seq (seedling)
- CYP705A19 (AT3G20100), cytochrome P450, family 705, subfamily A, polypeptide 19: ChIP-seq (seedling)
- CYP705A20 (AT3G20110), cytochrome P450, family 705, subfamily A, polypeptide 20: ChIP-seq (seedling)
- PAP18 (AT3G20500), purple acid phosphatase 18: ChIP-seq (seedling)
- AT3G20930, RNA-binding (RRM/RBD/RNP motifs) family protein: ChIP-seq (seedling)
- ALY3 (AT3G21430), DNA binding protein: ChIP-seq (seedling)
- ICL (AT3G21720), isocitrate lyase: ChIP-seq (seedling)
- HYR1 (AT3G21760), UDP-Glycosyltransferase superfamily protein: ChIP-seq (seedling)
- IGPD (AT3G22425), imidazoleglycerol-phosphate dehydratase: ChIP-seq (seedling)
- AT3G22700, F-box and associated interaction domains-containing protein: ChIP-seq (seedling)
- DMC1 (AT3G22880), DNA repair (Rad51) family protein: ChIP-seq (seedling)
- AT3G23300, S-adenosyl-L-methionine-dependent methyltransferases superfamily protein: ChIP-seq (seedling)
- ALF5 (AT3G23560), MATE efflux family protein: ChIP-seq (seedling)
- AT3G23633, F-box associated ubiquitination effector family protein: ChIP-seq (seedling)
- KINESIN-12B (AT3G23670), phragmoplast-associated kinesin-related protein: ChIP-seq (seedling)
- MBF1C (AT3G24500), multiprotein bridging factor 1C: ChIP-seq (seedling)
- TRM34 (AT3G24630), uncharacterized protein: ChIP-seq (seedling)
- AT3G24670, Pectin lyase-like superfamily protein: ChIP-seq (seedling)
- CYP71B19 (AT3G26170), cytochrome P450, family 71, subfamily B, polypeptide 19: ChIP-seq (seedling)
- AT3G26470, Powdery mildew resistance protein, RPW8 domain-containing protein: ChIP-seq (seedling)
- AT3G26550, Cysteine/Histidine-rich C1 domain family protein: ChIP-seq (seedling)
- LWD2 (AT3G26640), Transducin/WD40 repeat-like superfamily protein: ChIP-seq (seedling)
- ARP2 (AT3G27000), actin related protein 2: ChIP-seq (seedling)
- EMB3123 (AT3G27750), PPR containing protein: ChIP-seq (seedling)
- RPL12-C (AT3G27850), ribosomal protein L12-C: ChIP-seq (seedling)
- AT3G27865, ncRNA: ChIP-seq (seedling)
- AT3G28200, Peroxidase superfamily protein: ChIP-seq (seedling)
- AT3G29000, Calcium-binding EF-hand family protein: ChIP-seq (seedling)
- AT3G29580, MATH domain/coiled-coil protein: ChIP-seq (seedling)
- AT3G29630, UDP-Glycosyltransferase superfamily protein: ChIP-seq (seedling)

Regulon: HB-7 regulon
Regulator gene: AT2G46680, homeobox 7
